IL7R: innate immunity interactions
Curated in InnateDB. Organism: Homo sapiens.

- RAD21 physically associates with IL7R (physical association). two hybrid, PMID 22145905
- TSLP physically associates with IL7R (physical association; TSLP DNA). competition binding, myelomonocytic leukemia cell, PMID 11480573
- TSLP physically associates with IL7R and CRLF2 (physical association; TSLP DNA). fluorescence technology, pro-B cell, peripheral blood, PMID 11418668
- TSLP, CRLF2 and IL7R form heteromeric receptor complex. (complex assembly; TSLP DNA). membrane bound complementation assay, pro-B cell, peripheral blood, PMID 11418668
- Tslp physically associates with IL7R (physical association). protein cross-linking with a bifunctional reagent, epithelial cell, embryonic kidney cell line, PMID 10881176